EC 3.6.1.23, dUTP diphosphatase (SABIO-RK enzyme)
Other names: dUTP nucleotidohydrolase; deoxyuridine-triphosphatase; dUTPase; dUTP pyrophosphatase; desoxyuridine 5'-triphosphate nucleotidohydrolase; desoxyuridine 5'-triphosphatase
Class: Hydrolases > Acting on acid anhydrides > In phosphorous-containing anhydrides

Reactions measured:
- H2O + UTP <-> Diphosphate + UMP
- H2O + dGTP <-> dGMP + Diphosphate
- H2O + dUTP <-> Diphosphate + dUMP
- H2O + dCTP <-> dCMP + Diphosphate
- H2O + dTTP <-> dTMP + Diphosphate
- H2O + dATP <-> dAMP + Diphosphate
- H2O + dUDP <-> Phosphate + dUMP